yybP-ykoY regulon
Gloeobacter violaceus PCC 7421, RegPrecise 3

Regulator family: RF00080
Regulog: yybP-ykoY - Cyanobacteria
Regulator type: RNA regulatory element
Size: 1 genes in 1 operons
Method: comparative genomics reconstruction; positions are relative to the first gene's start codon

Regulated operons:
- ykoY. Element: TAGAGATGGATGGGG... at -125 (score 52.6). Genes: ykoY (glr4409): Membrane protein TerC, possibly involved in tellurium resistance.
